Pathway figure: Substance P Induces Rapid and Transient Membrane Blebbing in U373MG Cells in a p21-Activated Kinase-Dependent Manner
Paper: Substance P Induces Rapid and Transient Membrane Blebbing in U373MG Cells in a p21-Activated Kinase-Dependent Manner. John Meshki, et al. PLoS One. 2011;6(9):e25332. PMC3179504, F8
Automatic matches of the figure's words to Homo sapiens gene names (unchecked): PLCG1, MLC1, GNA12, PLCB2, PLCD1, PLCG2, PLCE1, GNA13, PLCB1, PLCB3, PLCD4, PLCZ1, PAK4, ROCK2, C3, RHOA, PAK1, PLCB4, PLCD3, ROCK1, PAK5, PAK6, PAK3, PAK2

Caption: Bleb formation mediated by the endogenous full-length NK1R in U373MG cells is dependent of PAK and is associated with tubulin depolymerization. The classic Gq-dependent signaling pathway triggered by NK1R is not involved in morphological changes induced by SP.
